Organism: Anoxybacillus flavithermus (strain DSM 21510 / WK1)

Member: Glycogen synthase, gene glgA (Aflv_0376), UniProt B7GK04, EC 2.4.1.21
  [(1->4)-alpha-D-glucosyl](n) + ADP-alpha-D-glucose = [(1->4)-alpha-D-glucosyl](n+1) + ADP + H(+) [RHEA:18189]
  Function: Synthesizes alpha-1,4-glucan chains using ADP-glucose.
  Evidence for the pathway: by sequence model

Pathway: glycogen biosynthesis (glycan biosynthesis) in Anoxybacillus flavithermus (strain DSM 21510 / WK1).
